Emerging ROS-Modulating Technologies for Augmentation of the Wound Healing Process
Emerging ROS-Modulating Technologies for Augmentation of the Wound Healing Process. Suryanarayana Polaka, et al. ACS Omega. 2022 Sep 6;7(35):30657-30672. PMC9453976, F3

Two major pathways in antioxidant therapy “Nrf2 pathway and the NFκB pathway”. (A) Under unstressed events, KEAP1 interrelates with Nrf2 and actin cytoskeleton to retain Nrf2 in dormant form and thus encourage both ubiquitination and deprivation of Nrf2. In addition, oxidative stress not only separates Nrf2 from KEAP1 but also translocates it to the nucleus. In the nucleus, Nrf2 heterodimerizes with Maf. It produces Nrf2-Maf heterodimer, which further attaches to ARE to form metabolic genes. For instance, NQO1, heme oxygenase-1 (HO-1), GSTs, GCL, and manganese superoxide dismutase (MnSOD) produce antioxidant effects. Additionally, oxidative stress is controlled via the activation of the Nrf2 pathway. In addition, the levels of KEAP1 are lowered by the siKEAP1 after loading them into RISC and by eliminating complementary mRNA of the KEAP1. Furthermore, Nrf2 activators, for instance, SF, CA, DMF, RTA408, and genistein, also induce the Nrf2 pathway and improve oxidative stress. (B) In resting conditions, NFκB dimers develop a complex with IkB protein in the cytoplasm. TNF-α, an inflammatory signal, encourages phosphorylation of IkB protein due to the involvement of IKK, which leads to ubiquitination and ultimately degradation of IkB. In addition, after moving active NFκB into the nucleus, it stimulates target genes such as TNF-α, NADPH oxidase (NOX)-2, cyclooxygenase-2 (COX-2), inducible nitric oxide synthase (iNOS), IL-6, and IL-1b causing both oxidative stresses as well as inflammation. Moreover, oxidative stress is controlled by hindering the NFκB pathway. Furthermore, MiR-146a shows aptitude toward targeting, inhibiting TRAF6, impeding the stimulation of IKK, and the NFκB pathway. Finally, SIRT1 activators, such as SRT1720, resveratrol, and berberine, overcome attaching of NFκB to inflammation-initiating gene promoters and their transcriptional events via stimulating SIRT1. RISC, RNA-induced silencing complex; TRAF6, tumor necrosis factor receptor-associated factor 6; ARE, antioxidant response element.

Text mining of the figure suggests these Homo sapiens genes: SF, MAF, SIRT1, IL1B, TRAF6
